3-Hydroxyisovaleryl-CoA (cpd03570) in ModelSEED biochemistry

formula C26H40N7O18P3S, charge -4, mass 864.0; SMILES CC(C)(O)CC(=O)SCCNC(=O)CCNC(=O)[C@H](O)C(C)(C)COP(=O)([O-])OP(=O)([O-])OC[C@H]1O[C@@H](n2cnc3c(N)ncnc32)[C@H](O)[C@@H]1OP(=O)([O-])[O-]; InChIKey PEVZKILCBDEOBT-CITAKDKDSA-J

Synonyms: 3-Hydroxyisovaleryl coenzyme A; 3-hydroxy-3-methylbutanoyl-CoA (4-); 3-hydroxy-3-methylbutanoyl-CoA(4-); 3-hydroxy-3-methylbutyryl-CoA (4-); 3-hydroxy-3-methylbutyryl-CoA(4-); 3-hydroxy-iso-valeryl-CoA; 3-hydroxy-isovaleryl-coa; 3-hydroxyisovaleryl coenzyme A(4-)

KEGG C05998; MetaCyc 3-HYDROXY-ISOVALERYL-COA; ChEBI 62555; BiGG 3hivcoa

Consumed in:
- 3-Hydroxyisovaleryl-CoA <=> H2O + Dimethylacryloyl-CoA (rxn02888, EC 4.2.1.17)
- 3-Hydroxyisovaleryl-CoA <=> H2O + Tiglyl-CoA (rxn48118)